Pathway: polyunsaturated fatty acid biosynthesis
Organism: Arabidopsis thaliana (Mouse-ear cress)

Class: Lipid metabolism

Member: Delta-9 acyl-lipid desaturase 1, gene ADS1 (At1g06080), UniProt O65797, EC 1.14.19.-
  Cofactors: Fe cation
  Location: Endoplasmic reticulum membrane; Multi-pass membrane protein. Plastid, chloroplast membrane; Multi-pass membrane protein
  Function: Involved in delta-9 desaturation of fatty acids (Probable) (PubMed:15240892, PubMed:17156034). Involved in the production of very-long-chain fatty acids (VLCFAs) (PubMed:23175755). May desaturate chloroplastic monogalactosyl diacylglycerol (MGDG) and alter chloroplast membrane fluidity, which is required to prime a cold acclimation response (PubMed:27062193).
  Evidence for the pathway: curator inference
Member: Delta-9 acyl-lipid desaturase 2, gene ADS2 (At2g31360), UniProt Q9SID2, EC 1.14.19.75
  a 1-hexacosanoyl-2-acyl-phosphoglycerolipid + 2 Fe(II)-[cytochrome b5] + O2 + 2 H(+) = a 1-[(17Z)-hexacos-17-enoyl]-2-acyl-phosphoglycerolipid + 2 Fe(III)-[cytochrome b5] + 2 H2O [RHEA:57600] PMID:23175755
  a 1-tetracosanoyl-2-acyl-phosphoglycerolipid + 2 Fe(II)-[cytochrome b5] + O2 + 2 H(+) = a 1-[(15Z)-tetracos-15-enoyl]-2-acyl-phosphoglycerolipid + 2 Fe(III)-[cytochrome b5] + 2 H2O [RHEA:57604] PMID:23175755
  Cofactors: Fe cation
  Location: Endoplasmic reticulum membrane; Multi-pass membrane protein
  Function: Involved in delta-9 desaturation of fatty acids (Probable) (PubMed:15240892). Plays a role in the production of very-long-chain monounsaturated fatty acids (VLCMUFAs) in seed lipids and in membrane phospholipids and sphingolipids (PubMed:23175755). Acts as C-16:0 desaturase for monogalactosyl diacylglycerol (MGDG) and phosphatidylglycerol (PG) (PubMed:23585650). Is an essential component for cold adaptation (PubMed:23585650). Is essential to adjust the acyl composition of organelle membrane lipid composition in response to cold stress (PubMed:23585650).
  Evidence for the pathway: curator inference
Member: Palmitoyl-monogalactosyldiacylglycerol delta-7 desaturase, chloroplastic, gene ADS3 (At3g15850), UniProt Q949X0, EC 1.14.19.42
  a 1-acyl-2-hexadecanoyl-glycerolipid + 2 reduced [2Fe-2S]-[ferredoxin] + O2 + 2 H(+) = a 1-acyl-2-[(7Z)-hexadecenoyl]-glycerolipid + 2 oxidized [2Fe-2S]-[ferredoxin] + 2 H2O [RHEA:46756] PMID:15579662
  Cofactors: Fe(2+)
  Location: Plastid, chloroplast membrane; Multi-pass membrane protein
  Function: Fatty acid desaturase involved in the first desaturation step leading to the formation of hexadeca 7,10,13-trienoic acid (16:3(7Z,10Z,13Z)), the major functional components of thylakoid membranes (PubMed:15240892, PubMed:15579662, PubMed:16666902). Required for chloroplast biogenesis at low temperature (PubMed:16668849). Also indirectly involved in the production of the oxylipin dinor-oxo-phyto-dienoic acid implicated in wound signaling (PubMed:15579662).
  Evidence for the pathway: experimental (PMID:15579662)
Member: Probable lipid desaturase ADS3.2, chloroplastic, gene ADS3.2 (At3g15870), UniProt Q9LVZ3, EC 1.14.19.-
  Cofactors: Fe(2+)
  Location: Plastid, chloroplast membrane; Multi-pass membrane protein
  Evidence for the pathway: curator inference
Member: Delta-9 desaturase-like 1 protein, gene At1g06090, UniProt Q9LND9, EC 1.14.19.-
  Cofactors: Fe cation
  Location: Endoplasmic reticulum membrane; Multi-pass membrane protein
Member: Delta-9 desaturase-like 2 protein, gene At1g06100, UniProt Q9LND8, EC 1.14.19.-
  Cofactors: Fe cation
  Location: Endoplasmic reticulum membrane; Multi-pass membrane protein
Member: Delta-9 desaturase-like 3 protein, gene At1g06120, UniProt Q9FPD5, EC 1.14.19.-
  Cofactors: Fe cation
  Location: Endoplasmic reticulum membrane; Multi-pass membrane protein
Member: Delta-9 desaturase-like 4 protein, gene At1g06350, UniProt Q9LMI4, EC 1.14.19.-
  Cofactors: Fe cation
  Location: Endoplasmic reticulum membrane; Multi-pass membrane protein
Member: Delta-9 desaturase-like 5 protein, gene At1g06360, UniProt Q9LMI3, EC 1.14.19.-
  Cofactors: Fe cation
  Location: Endoplasmic reticulum membrane; Multi-pass membrane protein
Member: Delta(12)-fatty-acid desaturase, gene FAD2 (At3g12120), UniProt P46313, EC 1.14.19.22, 1.14.19.6
  (9Z)-octadecenoyl-CoA + 2 Fe(II)-[cytochrome b5] + O2 + 2 H(+) = (9Z,12Z)-octadecadienoyl-CoA + 2 Fe(III)-[cytochrome b5] + 2 H2O [RHEA:25856] PMID:8685264
  (9Z)-hexadecenoyl-CoA + 2 Fe(II)-[cytochrome b5] + O2 + 2 H(+) = (9Z,12Z)-hexadecadienoyl-CoA + 2 Fe(III)-[cytochrome b5] + 2 H2O [RHEA:45096] PMID:8685264
  a (9Z)-octadecenoyl-containing glycerolipid + 2 Fe(II)-[cytochrome b5] + O2 + 2 H(+) = a (9Z,12Z)-octadecadienoyl-containing glycerolipid + 2 Fe(III)-[cytochrome b5] + 2 H2O [RHEA:46332] PMID:1730697
  (9Z)-octadecenoyl-CoA + AH2 + O2 => (9Z,12Z)-octadecadienoyl-CoA + A + 2 H2O [RHEA:36863] PMID:22041902
  (9Z)-hexadecenoyl-CoA + AH2 + O2 => (9Z,12Z)-hexadecadienoyl-CoA + A + 2 H2O [RHEA:39671] PMID:22041902
  (9Z)-tetradecenoyl-CoA + 2 Fe(II)-[cytochrome b5] + O2 + 2 H(+) => (9Z,12Z)-tetradecadienoyl-CoA + 2 Fe(III)-[cytochrome b5] + 2 H2O [RHEA:42176] PMID:22041902
  (9Z)-pentadecenoyl-CoA + 2 Fe(II)-[cytochrome b5] + O2 + 2 H(+) => (9Z,12Z)-pentadecadienoyl-CoA + 2 Fe(III)-[cytochrome b5] + 2 H2O [RHEA:42192] PMID:22041902
  (9Z)-heptadecenoyl-CoA + 2 Fe(II)-[cytochrome b5] + O2 + 2 H(+) => (9Z,12Z)-heptadecadienoyl-CoA + 2 Fe(III)-[cytochrome b5] + 2 H2O [RHEA:42196] PMID:22041902
  Location: Endoplasmic reticulum membrane; Multi-pass membrane protein. Microsome membrane; Multi-pass membrane protein
  Function: ER (microsomal) omega-6 fatty acid desaturase introduces the second double bond in the biosynthesis of 18:3 fatty acids, important constituents of plant membranes (PubMed:14593172, PubMed:7907506). Delta(12)-desaturase with regioselectivity determined by the double bond (delta(9) position) and carboxyl group of the substrate. Can use both 16:1 and 18:1 fatty acids as substrates (PubMed:8685264). It is thought to use cytochrome b5 as an electron donor and to act on fatty acids esterified to phosphatidylcholine (PC) and, possibly, other phospholipids (PubMed:14593172, PubMed:1730697, PubMed:7907506). Very low constitutive hydroxylation activity (PubMed:11864983). Required for desaturation of fatty acids present in extraplastidial membranes, including mitochondria (PubMed:11104757, PubMed:17507388). Required for salt tolerance during seed germination and early seedling growth (PubMed:22279586).
Member: Acyl-lipid omega-3 desaturase (cytochrome b5), endoplasmic reticulum, gene FAD3 (At2g29980), UniProt P48623, EC 1.14.19.25
  a (9Z,12Z)-octadecadienoyl-containing glycerolipid + 2 Fe(II)-[cytochrome b5] + O2 + 2 H(+) = (9Z,12Z,15Z)-octadecatrienoyl-containing glycerolipid + 2 Fe(III)-[cytochrome b5] + 2 H2O [RHEA:46404] PMID:8029334
  Location: Endoplasmic reticulum membrane; Multi-pass membrane protein
  Function: Microsomal (ER) omega-3 fatty acid desaturase introduces the third double bond in the biosynthesis of 18:3 fatty acids, important constituents of plant membranes. It is thought to use cytochrome b5 as an electron donor and to act on fatty acids esterified to phosphatidylcholine and, possibly, other phospholipids.
  Evidence for the pathway: experimental (PMID:8029334)
Member: Omega-6 fatty acid desaturase, chloroplastic, gene FAD6 (At4g30950), UniProt P46312, EC 1.14.19.23
  a (9Z)-octadecenoyl-containing glycerolipid + 2 reduced [2Fe-2S]-[ferredoxin] + O2 + 2 H(+) = a (9Z,12Z)-octadecadienoyl-containing glycerolipid + 2 oxidized [2Fe-2S]-[ferredoxin] + 2 H2O [RHEA:46376] PMID:7846158
  Location: Plastid, chloroplast inner membrane; Multi-pass membrane protein
  Function: Chloroplast omega-6 fatty acid desaturase introduces the second double bond in the biosynthesis of 16:3 and 18:3 fatty acids, important constituents of plant membranes. It is thought to use ferredoxin as an electron donor and to act on fatty acids esterified to galactolipids, sulfolipids and phosphatidylglycerol.
Member: sn-2 acyl-lipid omega-3 desaturase (ferredoxin), chloroplastic, gene FAD7 (At3g11170), UniProt P46310, EC 1.14.19.35
  a (7Z,10Z)-hexadecadienoyl-containing glycerolipid + 2 reduced [2Fe-2S]-[ferredoxin] + O2 + 2 H(+) = a (7Z,10Z,13Z)-hexadecatrienoyl-containing glycerolipid + 2 oxidized [2Fe-2S]-[ferredoxin] + 2 H2O [RHEA:46412] PMID:8226956
  a (9Z,12Z)-octadecadienoyl-containing glycerolipid + 2 reduced [2Fe-2S]-[ferredoxin] + O2 + 2 H(+) = (9Z,12Z,15Z)-octadecatrienoyl-containing glycerolipid + 2 oxidized [2Fe-2S]-[ferredoxin] + 2 H2O [RHEA:46408] PMID:8226956
  Location: Plastid, chloroplast inner membrane; Multi-pass membrane protein
  Function: Chloroplast omega-3 fatty acid desaturase introduces the third double bond in the biosynthesis of 16:3 and 18:3 fatty acids, important constituents of plant membranes. It is thought to use ferredoxin as an electron donor and to act on fatty acids esterified to galactolipids, sulfolipids and phosphatidylglycerol.
  Evidence for the pathway: experimental (PMID:8226956)
Member: Temperature-sensitive sn-2 acyl-lipid omega-3 desaturase (ferredoxin), chloroplastic, gene FAD8 (At5g05580), UniProt P48622, EC 1.14.19.35
  a (7Z,10Z)-hexadecadienoyl-containing glycerolipid + 2 reduced [2Fe-2S]-[ferredoxin] + O2 + 2 H(+) = a (7Z,10Z,13Z)-hexadecatrienoyl-containing glycerolipid + 2 oxidized [2Fe-2S]-[ferredoxin] + 2 H2O [RHEA:46412] PMID:12232435
  a (9Z,12Z)-octadecadienoyl-containing glycerolipid + 2 reduced [2Fe-2S]-[ferredoxin] + O2 + 2 H(+) = (9Z,12Z,15Z)-octadecatrienoyl-containing glycerolipid + 2 oxidized [2Fe-2S]-[ferredoxin] + 2 H2O [RHEA:46408] PMID:12232435
  Location: Plastid, chloroplast membrane; Multi-pass membrane protein
  Function: Chloroplast omega-3 fatty acid desaturase introduces the third double bond in the biosynthesis of 16:3 and 18:3 fatty acids, important constituents of plant membranes. It is thought to use ferredoxin as an electron donor and to act on fatty acids esterified to galactolipids, sulfolipids and phosphatidylglycerol.
  Evidence for the pathway: experimental (PMID:7846164)
